Inhibition of PI3K/Akt signaling suppresses epithelial-to-mesenchymal transition in hepatocellular carcinoma through the Snail/GSK-3/beta-catenin pathway
Inhibition of PI3K/Akt signaling suppresses epithelial-to-mesenchymal transition in hepatocellular carcinoma through the Snail/GSK-3/beta-catenin pathway. Seulki Lee, et al. Clin Mol Hepatol. 2020 Oct;26(4):529-539. PMC7641573

Figure.

Candidate Homo sapiens genes, from OCR of the figure and alias matching: PIK3CA, PIK3CG, PIK3R3, PIK3R4, PIK3CB, PIK3CD, PIK3R5, PIK3R6, AKT2, AKT3, AKT1, CTNNB1, SNAI1, CDH2, CDH1
